Organism: Staphylococcus aureus (strain bovine RF122 / ET3-1)

Sub-pathway: glutaryl-CoA from L-lysine
Step 6 of 6: Dihydrolipoyllysine-residue succinyltransferase component of 2-oxoglutarate dehydrogenase complex, gene odhB (SAB1268c), UniProt Q2YY06, EC 2.3.1.61
  N(6)-[(R)-dihydrolipoyl]-L-lysyl-[protein] + succinyl-CoA = N(6)-[(R)-S(8)-succinyldihydrolipoyl]-L-lysyl-[protein] + CoA [RHEA:15213]
  Cofactors: (R)-lipoate

Pathway: L-lysine degradation via saccharopine pathway (amino-acid degradation) in Staphylococcus aureus (strain bovine RF122 / ET3-1).
